imidazole-lactate degradation (MetaCyc pathway)

4 reactions in ModelSEED biochemistry, ordered through shared intermediates.

1. 2-Oxoglutarate + L-Histidine <=> L-Glutamate + Imidazole pyruvate
  L-histidine:2-oxoglutarate aminotransferase, rxn00862; EC 2.6.1.38; dG'0 -0.5 +/- 0.4 kcal/mol (eQuilibrator)
2. NADH + 2 H+ + Imidazole pyruvate <=> NAD + Imidazole lactate
  R04876, rxn03330; EC 1.1.1.111
3. Imidazole lactate + NAD-P-OR-NOP <=> 2 H+ + Imidazole pyruvate + NADH-P-OR-NOP
  imidazol-5-yl lactate dehydrogenase, rxn19925; EC 1.1.1.111
4. NADP + Imidazole lactate <=> NADPH + 2 H+ + Imidazole pyruvate
  imidazol-5-yl lactate dehydrogenase, rxn36748; EC 1.1.1.111

Classes: L-histidine Biosynthesis; L-histidine Degradation; Proteinogenic Amino Acid Biosynthesis; Amino Acid Biosynthesis; Proteinogenic Amino Acid Degradation; Amino Acid Degradation; Degradation/Utilization/Assimilation